Bisphenol F: biotransformation pathway (enviPath, EAWAG-BBD)

Bisphenol F (BPF) consists of two phenolic rings joined together through a bridging carbon. It belongs to the bisphenol group which are important raw materials used in the production of polycarbonate and epoxy resins. Considerable amounts of bisphenols have been discharged into a broad range of aquatic and terrestrial environments as a result of its widespread use. Sphingobium yanoikuyae strain FM-2 can degrade BPF by attack on the bridging carbon, forming first the alcohol and then the ketone. Next Baeyer-Villiger oxidation forms 4-hydroxyphenyl 4-hydroxybenzoate, which is hydrolyzed to form 4-hydroxybenzoate and 1,4-hydroquinone ([http://www.ncbi.nlm.nih.gov/pubmed/18024680|Inoue et al., 2008]).

Transformation steps:
1. Bisphenol F (C1=C(C=CC(=C1)O)CC2=CC=C(C=C2)O) => Bis(4-hydroxyphenyl) methanol (C1=C(C=CC(=C1)O)C(C2=CC=C(C=C2)O)O); rule bt0242-3805 SMIRKS [H][#6;A;!$(CCNC(=O)C(O)C(C)(C)COP(O)(=O)OP(O)(=O)OCC1OC(C(O)C1OP(O)(O)=O)n1cnc2c(N)ncnc12)!$(CCC(=O)NC(CS)C(=O)NCC([O-])=O)!$(CC(=O)NC(CS)C(=O)NCC([O-])=O)!$(C(C!@-,!@=[#7,#8])([H])([H])[C]):3]([H:2])([#6;X3:5])[#6:6]>>[H:2][C:3]([#6;X3:5])([#6:6])[#8]
2. Bis(4-hydroxyphenyl) methanol (C1=C(C=CC(=C1)O)C(C2=CC=C(C=C2)O)O) => 4,4`-Dihydroxybenzophenone (C1=C(C=CC(=C1)O)C(=O)C2=CC=C(C=C2)O); rule bt0002-3673 SMIRKS [H][#8:1][#6;A;!$(CCC(O)[O-]):2]([H])([#6:5])[#6,#8:6]>>[#6:5]-[#6:2](-[#6,#8:6])=[O:1]
3. 4,4`-Dihydroxybenzophenone (C1=C(C=CC(=C1)O)C(=O)C2=CC=C(C=C2)O) => 4-Hydroxyphenyl 4-hydroxybenzoate (C1=C(C=CC(=C1)O)C(=O)OC2=CC=C(C=C2)O)
4. 4-Hydroxyphenyl 4-hydroxybenzoate (C1=C(C=CC(=C1)O)C(=O)OC2=CC=C(C=C2)O) => 4-Hydroxybenzoate (C1=C(C=CC(=C1)O)C(=O)[O-]); rule bt0024-2218 SMIRKS [#6:2]-[#8:1]-[#6:6](-[#1,#6:3])=[O:7]>>[H][#8]-[#6:2].[#8-:1]-[#6:6](-[#1,#6:3])=[O:7]